A compound

Properties
- Formula: C10H16NO
- Exact mass: 166.1232
- Mol weight: 166.2401

Name of this compound: Edrophonium
KEGG compound C06976

Cross-references
- CAS: 312-48-1
- PubChem: 9190
- ChEBI: 251408
- PDB-CCD: EDR[PDBj]
- NIKKAJI: J5.502F
